Solanesyl diphosphate (cpd02172) in ModelSEED biochemistry

formula C45H73O7P2, charge -3, mass 788.0; SMILES CC(C)=CCC/C(C)=C/CC/C(C)=C/CC/C(C)=C/CC/C(C)=C/CC/C(C)=C/CC/C(C)=C/CC/C(C)=C/CC/C(C)=C/COP(=O)([O-])OP(=O)([O-])[O-]; InChIKey IVLBHBFTRNVIAP-MEGGAXOGSA-K

Synonyms: (2E,6E,10E,14E,18E,22E,26E,30E)-3,7,11,15,19,23,27,31,35-nonamethylhexatriaconta-2,6,10,14,18,22,26,30,34-nonaen-1-yl diphosphate; (hydroxy-(3,7,11,15,19,23,27,31,35-nonamethylhexatriaconta-2,6,10,14,18,22,26,30,34-nonaenoxy)phosphinoyl)oxyphosphonic acid; all-trans-nonaprenyl diphosphate; Solanesyl pyrophosphate; all-trans-Nonaprenyl diphosphate; all-trans-nonaprenyl diphosphate trianion; solanesyl diphosphate trianion; solanesyl diphosphate(3-)

KEGG C04145; MetaCyc CPD-21340, SOLANESYL-PYROPHOSPHATE; ChEBI 58391

Formed in:
- Isopentenyldiphosphate + Farnesylfarnesylgeraniol => PPi + Solanesyl diphosphate (rxn05028, EC 2.5.1.-, 2.5.1.84)
- 7 Isopentenyldiphosphate + Geranyldiphosphate => 7 PPi + Solanesyl diphosphate (rxn16110, EC 2.5.1.84)
- 5 Isopentenyldiphosphate + Geranylgeranyl diphosphate => 5 PPi + Solanesyl diphosphate (rxn16111, EC 2.5.1.85)
- CO2 + PPi + 2-Methyl-6-solanyl-1,4-benzoquinol => ADP + Homogentisate + Solanesyl diphosphate (rxn31734, EC 2.5.1.-)
- H2O [inside] + ATP [inside] + Solanesyl diphosphate [inside] => ADP [inside] + Phosphate [inside] + H+ [inside] + Solanesyl diphosphate [outside] (rxn37990, EC 3.6.3.1)
- Solanesyl diphosphate [inside] <=> Solanesyl diphosphate [outside] (rxn39253)
- 6 Isopentenyldiphosphate + Farnesyldiphosphate => 6 PPi + Solanesyl diphosphate (rxn53879)
Consumed in:
- 4-Hydroxybenzoate + Solanesyl diphosphate => PPi + Nonaprenyl-4-hydroxybenzoate (rxn05034, EC 2.5.1.39)
- Isopentenyldiphosphate + Solanesyl diphosphate => PPi + all trans Decaprenyl diphosphate (rxn14012, EC 2.5.1.-)
- H+ + Homogentisate + Solanesyl diphosphate => CO2 + PPi + 2-Methyl-6-solanyl-1,4-benzoquinol (rxn14085, EC 2.5.1.-, 2.5.1.117)
- H+ + Solanesyl diphosphate + 1-4-Dihydroxy-2-naphthoate => CO2 + PPi + DMKH2-9 (rxn21345, EC 2.5.1.74)
- H+ + 4-Hydroxybenzoate + Solanesyl diphosphate <=> PPi + 3-nonaprenyl-4-hydroxybenzoate (rxn28907, EC 2.5.1.-)
- Isopentenyldiphosphate + Solanesyl diphosphate => PPi + all-trans-Decaprenyl diphosphate (rxn38904, EC 2.5.1.-)